Reaction: orsellinate-depside hydrolase
KEGG reaction R00054

Equation
Lecanoric acid + H2O <=> 2 Orsellinate

Compounds
  H2O (C00001, H2O)
  Orsellinate (C01839, C8H8O4)
  Lecanoric acid (C02868, C16H14O7)

Substrate-product pairs
  Orsellinate / Lecanoric acid (RC00475)
  Orsellinate / Lecanoric acid (RC00476)

Enzymes
  orsellinate-depside hydrolase (EC 3.1.1.40)

Cross-references
  RHEA: 19552
